Caption: Proposed biosynthetic pathway for R. gnavus glucorhamnan (A) A gene cluster (RUMGNA_03512 to RUMGNA_03534) encoding five glycosyltransferases and the biosynthetic enzyme for rhamnose is likely responsible for glucorhamnan synthesis. Five genes (designated by *) were transcribed during culture conditions (SI Appendix, Fig. S11). (B) A proposal for the biosynthesis of the glucorhamnan. Sequentially, monosaccharide precursors are synthesized, assembled into the repeating unit, transported across the membrane, where they are polymerized to form the full-length glucorhamnan, which is then covalently attached to the peptidoglycan.
Paper: Ruminococcus gnavus, a member of the human gut microbiome associated with Crohn’s disease, produces an inflammatory polysaccharide. Matthew T. Henke, et al. Proc Natl Acad Sci U S A. 2019 Jun 25;116(26):12672-12677. PMC6601261, F3
Pathway figure: Proposed biosynthetic pathway for R
